MNXR133171: peroxidase

Reaction: 3,4-Dimethoxyphenol (MNXM166082) + H2O2 (MNXM732620) = Acceptor (MNXM8975) + 2 H2O (WATER)
Not balanced or not checked.
Compounds:
- 3,4-Dimethoxyphenol (MNXM166082; sabiorkM:21133), C8H10O3, charge 0, SMILES COC1=C(OC)C=C(O)C=C1
- H2O2 (MNXM732620; chebi:16240), H2O2, charge 0, SMILES [H]OO[H]
- Acceptor (MNXM8975; keggC:C00028)
- H2O (WATER; mnx:WATER), H2O, charge 0, SMILES [H]O[H]
EC numbers: 1.11.1.7 (peroxidase)

The same reaction in each source database:
- SABIO-RK 7078: H2O2 + 3,4-Dimethoxyphenol = 2 H2O + Oxidized donor
